Reactive Oxygen Species
Eisenia fetida, Comparative Toxicogenomics Database, MeSH D017382

Effects on cell and tissue processes:
- [sodium arsenate affects reactive oxygen species metabolic process] which affects the abundance of Reactive Oxygen Species, in Mitochondria (PMID 34399332)
